Bordbar2011_TissueSpecific-Adipocyte_MetabolicNetwork (BioModels MODEL1111070000): Cholesterol Biosynthesis
Organism: Homo sapiens
15 reactions and 14 genes.

1. dimethylallyltranstransferase, EC 2.5.1.1
   Dimethylallyl diphosphate + Isopentenyl diphosphate -> Geranyl diphosphate + Diphosphate  (cytoplasm)
   Genes: NM_002004.2

2. geranyltranstransferase, EC 2.5.1.10
   Geranyl diphosphate + Isopentenyl diphosphate -> Farnesyl diphosphate + Diphosphate  (cytoplasm)
   Genes: NM_002004.2

3. Farnesyl diphosphate transport
   Farnesyl diphosphate [cytoplasm] <-> Farnesyl diphosphate [endoplasmic_reticulum]

4. Hydroxymethylglutaryl CoA reductase, EC 1.1.1.34
   CoA + (R)-Mevalonate + 2 NADP+ <-> 2 H+ + Hydroxymethylglutaryl-CoA + 2 NADPH  (cytoplasm)
   Genes: NM_000859.1

5. lathosterol oxidase (NAD), endoplasmic reticulum
   H+ + Lathosterol + NADH + O2 -> 7-Dehydrocholesterol + 2 H2O + NAD+  (endoplasmic_reticulum)
   Genes: NM_006918.3 or NM_001024956.1

6. lathosterol oxidase (NADP), endoplasmic reticulum
   H+ + Lathosterol + NADPH + O2 -> 7-Dehydrocholesterol + 2 H2O + NADP+  (endoplasmic_reticulum)
   Genes: NM_006918.3 or NM_001024956.1

7. cytochrome P450 lanosterol 14-alpha-demethylase
   2 H+ + Lanosterol + 3 NADPH + 3 O2 -> 4,4-dimethylcholesta-8,14,24-trienol + Formate + 4 H2O + 3 NADP+  (endoplasmic_reticulum)
   Genes: NM_000786.2

8. C-14 sterol reductase, endoplasmic reticulum
   4,4-dimethylcholesta-8,14,24-trienol + H+ + NADPH -> 4,4-dimethylzymosterol + NADP+  (endoplasmic_reticulum)
   Genes: NM_003273.1

9. C-4 sterol methyl oxidase (4,4-dimethylzymosterol), endoplasmic reticulum
   4,4-dimethylzymosterol + 2 H+ + 3 NADPH + 3 O2 -> 4-Methylzymosterol intermediate 1 + 4 H2O + 3 NADP+  (endoplasmic_reticulum)
   Genes: NM_001017369.1 or NM_006745.3

10. C-3 sterol dehydrogenase NADH, (4-methylzymosterol)
   4-Methylzymosterol intermediate 1 + NAD+ -> 4-Methylzymosterol intermediate 2 + CO2 + NADH  (endoplasmic_reticulum)
   Genes: NM_015922.1

11. C-4 methyl sterol oxidase NADPH
   4-Methylzymosterol intermediate 2 + NADP+ + O2 -> CO2 + H+ + NADPH + zymosterone  (endoplasmic_reticulum)
   Genes: NM_006745.3 or NM_001017369.1

12. C-3 sterol keto reductase (zymosterol), endoplasmic reticulum
   H+ + NADPH + zymosterone -> NADP+ + Zymosterol  (endoplasmic_reticulum)
   Genes: NM_016371.2 or NM_016142.1 or NM_002153.1 or NM_003725.2

13. cholestenol delta-isomerase
   Zymosterol <-> 5alpha-Cholesta-7,24-dien-3beta-ol  (endoplasmic_reticulum)
   Genes: NM_006579.1

14. Lathosterol oxidase
   5alpha-Cholesta-7,24-dien-3beta-ol + H+ + NADPH + O2 -> 7-Dehydrodesmosterol + 2 H2O + NADP+  (endoplasmic_reticulum)
   Genes: NM_006918.3 or NM_001024956.1

15. C-3 sterol dehydrogenase NADPH, (4-methylzymosterol)
   4-Methylzymosterol intermediate 1 + NADP+ -> 4-Methylzymosterol intermediate 2 + CO2 + NADPH  (endoplasmic_reticulum)
   Genes: NM_015922.1